Glyburide
Mus musculus, Comparative Toxicogenomics Database, MeSH D005905

Glyburide results in decreased activity of protein:
- Abcb11 (PMID 11343252)
- Abcc9 (PMID 22622455)
- Cftr (PMID 15650130)
- Trpm4 (PMID 17188667)

Glyburide results in increased expression of mRNA:
- Abcc2, Abcc4 (PMID 35708773)

Glyburide binds to protein mutant form:
- Abcc9 (PMID 19095654)

Glyburide results in decreased expression of mRNA:
- Col1a1 (PMID 35708773)

Glyburide affects the secretion of protein:
- Il1b (PMID 15578659)

Interactions in context:
- [Bile Acids and Salts co-treated with Glyburide] results in decreased expression of ABCB11 mRNA (PMID 35708773)
- Estradiol inhibits the reaction [Glyburide binds to ABCC9 protein mutant form] (PMID 19095654)
- Glyburide inhibits the reaction [[Oligomycins co-treated with Deoxyglucose] results in increased activity of [KCNJ11 protein binds to ABCC9 protein]] (PMID 28842488)
- [Glyburide results in decreased activity of ABCC9 protein] which results in increased expression of XDH protein (PMID 22622455)
- Resveratrol inhibits the reaction [Glyburide binds to ABCC9 protein] (PMID 17138562)
- Glyburide inhibits the reaction [[Paraquat co-treated with Maneb] results in increased expression of AIF1 protein] (PMID 32375810)
- Glyburide inhibits the reaction [[Maneb co-treated with Paraquat] results in increased expression of ARG1 mRNA] (PMID 34052309)
- Glyburide inhibits the reaction [[Maneb co-treated with Paraquat] results in increased cleavage of CASP1 protein] (PMID 34052309)
- Glyburide inhibits the reaction [Ozone results in increased cleavage of CASP1 protein] (PMID 32167222)
- Glyburide inhibits the reaction [[Paraquat co-treated with Maneb] results in increased cleavage of CASP1 protein] (PMID 32375810)
- Glyburide inhibits the reaction [Streptozocin results in decreased expression of CAT protein] (PMID 26700463)
- Glyburide inhibits the reaction [CFTR protein affects the transport of Bicarbonates] (PMID 15650130)
- Glyburide inhibits the reaction [CFTR protein affects the transport of Chlorides] (PMID 15650130)
- Glyburide inhibits the reaction [[Maneb co-treated with Paraquat] results in increased expression of CYBB protein] (PMID 34052309)
- Glyburide inhibits the reaction [[Paraquat co-treated with Maneb] results in increased expression of CYBB protein] (PMID 32375810)
- Glyburide inhibits the reaction [Lipopolysaccharides results in increased expression of FTH1 mRNA] (PMID 27246103)
- benzyloxycarbonyltyrosyl-valyl-alanyl-aspartic acid fluoromethyl ketone promotes the reaction [Glyburide inhibits the reaction [Lipopolysaccharides results in increased expression of HMGB1 protein]] (PMID 29545090)
- Glyburide inhibits the reaction [Lipopolysaccharides results in increased expression of and results in increased secretion of HMGB1 protein] (PMID 29545090)
- Glyburide inhibits the reaction [Lipopolysaccharides results in increased expression of HMGB1 mRNA] (PMID 29545090)
- Glyburide inhibits the reaction [Ovalbumin results in increased expression of and results in increased secretion of HMGB1 protein] (PMID 29545090)
- Glyburide inhibits the reaction [Ovalbumin results in increased expression of HMGB1 mRNA] (PMID 29545090)
- Glyburide inhibits the reaction [[Lipopolysaccharides co-treated with IFNG protein] results in increased abundance of Nitric Oxide] (PMID 11907163)
- Glyburide inhibits the reaction [[Lipopolysaccharides co-treated with IFNG protein] results in increased expression of IL12B protein] (PMID 11907163)
- Glyburide inhibits the reaction [Ovalbumin results in decreased expression of IFNG protein] (PMID 29545090)
- Glyburide inhibits the reaction [Ovalbumin results in decreased expression of IL10 protein] (PMID 29545090)
- Glyburide inhibits the reaction [Lipopolysaccharides results in increased expression of IL12B protein] (PMID 11907163)
- Glyburide inhibits the reaction [Ovalbumin results in increased expression of IL13 protein] (PMID 29545090)
- Glyburide inhibits the reaction [Ozone results in increased expression of IL18 protein] (PMID 32167222)
- Glyburide inhibits the reaction [Paraquat results in increased secretion of IL18 protein] (PMID 25338942)
- Glyburide inhibits the reaction [[Maneb co-treated with Paraquat] results in increased expression of IL1B protein] (PMID 34052309)
- Glyburide inhibits the reaction [Ozone results in increased expression of IL1B protein] (PMID 32167222)
- Glyburide inhibits the reaction [[Paraquat co-treated with Maneb] results in increased expression of IL1B protein] (PMID 32375810)
- Glyburide inhibits the reaction [Paraquat results in increased secretion of IL1B protein] (PMID 25338942)
- Glyburide inhibits the reaction [Ovalbumin results in increased expression of IL22 protein] (PMID 29545090)
- benzyloxycarbonyltyrosyl-valyl-alanyl-aspartic acid fluoromethyl ketone promotes the reaction [Glyburide inhibits the reaction [Ovalbumin results in increased expression of IL4 protein]] (PMID 29545090)
- Glyburide inhibits the reaction [Ovalbumin results in increased expression of IL4 protein] (PMID 29545090)
- Glyburide inhibits the reaction [Ovalbumin results in increased expression of IL5 protein] (PMID 29545090)
- Glyburide inhibits the reaction [Lipopolysaccharides results in increased expression of IL6 protein] (PMID 24849676)
- [Glyburide co-treated with Streptozocin] results in increased secretion of INS protein (PMID 15066220)
- Glyburide inhibits the reaction [Nanotubes, Carbon inhibits the reaction [Glucose results in increased secretion of INS1 protein]] (PMID 29658312)
- Glyburide inhibits the reaction [Streptozocin results in decreased secretion of INS1 protein] (PMID 26700463)
- Glyburide inhibits the reaction [2,4-Dinitrophenol promotes the reaction [KCNJ11 protein results in increased transport of Potassium]] (PMID 15949470)
- KCNJ11 protein mutant form results in decreased susceptibility to Glyburide (PMID 28842488)
- Glyburide inhibits the reaction [[Maneb co-treated with Paraquat] results in increased expression of NCF1 protein] (PMID 34052309)
- Glyburide inhibits the reaction [[Paraquat co-treated with Maneb] results in increased expression of NCF1 protein] (PMID 32375810)
- Glyburide inhibits the reaction [Lipopolysaccharides affects the localization of NFATC1 protein] (PMID 27246103)
- Glyburide inhibits the reaction [Lipopolysaccharides promotes the reaction [NFATC1 protein binds to NOS2 promoter]] (PMID 27246103)
- Glyburide inhibits the reaction [[Maneb co-treated with Paraquat] results in increased expression of NLRP3 protein] (PMID 34052309)
- Glyburide inhibits the reaction [Ozone results in increased expression of NLRP3 protein] (PMID 32167222)
- Glyburide inhibits the reaction [[Paraquat co-treated with Maneb] results in increased expression of NLRP3 protein] (PMID 32375810)
- Glyburide inhibits the reaction [Lipopolysaccharides results in increased expression of NOS2 mRNA] (PMID 27246103)
- Glyburide inhibits the reaction [Lipopolysaccharides results in increased expression of NOS2 protein] (PMID 27246103)
- Glyburide inhibits the reaction [[Maneb co-treated with Paraquat] results in increased expression of NOS2 mRNA] (PMID 34052309)
- Glyburide inhibits the reaction [[Maneb co-treated with Paraquat] results in increased expression of NOS2 protein] (PMID 34052309)
- Glyburide inhibits the reaction [[Paraquat co-treated with Maneb] results in increased expression of NOS2 mRNA] (PMID 32375810)
- Glyburide inhibits the reaction [[Paraquat co-treated with Maneb] results in increased expression of NOS2 protein] (PMID 32375810)
- Glyburide inhibits the reaction [Pinacidil inhibits the reaction [Rotenone results in increased expression of and results in increased activity of NOS2 protein]] (PMID 16257489)
- KN 93 inhibits the reaction [Glyburide inhibits the reaction [Lipopolysaccharides results in increased expression of NOS2 mRNA]] (PMID 27246103)
- [Bile Acids and Salts co-treated with Glyburide] results in decreased expression of SLC10A1 mRNA (PMID 35708773)
- Glyburide promotes the reaction [1-Methyl-4-phenyl-1,2,3,6-tetrahydropyridine results in decreased expression of SLC6A3 protein] (PMID 16725203)
- Glyburide inhibits the reaction [[Maneb co-treated with Paraquat] results in increased phosphorylation of SNCA protein] (PMID 34052309)
- Glyburide inhibits the reaction [[Paraquat co-treated with Maneb] promotes the reaction [SNCA protein binds to SNCA protein]] (PMID 32375810)
- Glyburide inhibits the reaction [[Paraquat co-treated with Maneb] results in increased expression of SNCA protein] (PMID 32375810)
- Glyburide promotes the reaction [1-Methyl-4-phenyl-1,2,3,6-tetrahydropyridine results in decreased expression of TH protein] (PMID 16725203)
- Glyburide inhibits the reaction [[Maneb co-treated with Paraquat] results in increased expression of TNF mRNA] (PMID 34052309)
- Glyburide inhibits the reaction [[Paraquat co-treated with Maneb] results in increased expression of TNF mRNA] (PMID 32375810)
- Glyburide inhibits the reaction [Pinacidil inhibits the reaction [Rotenone results in increased secretion of TNF protein]] (PMID 16257489)

Effects on cell and tissue processes:
- Glyburide inhibits the reaction [Lipopolysaccharides results in increased ATP biosynthetic process], in Kupffer Cells, Cell Line (PMID 24849676)
- Glyburide results in decreased ATP biosynthetic process, in Liver (PMID 35708773)
- Glyburide inhibits the reaction [Plant Extracts results in decreased behavioral response to acetic acid induced pain], in Abdomen (PMID 29555329)
- Glyburide affects bile acid and bile salt transport, in Liver (PMID 35708773)
- [Glyburide affects bile acid and bile salt transport] which results in decreased uptake of Bile Acids and Salts, in Liver (PMID 35708773)
- [Glyburide affects bile acid and bile salt transport] which results in decreased uptake of Cholic Acid, in Liver (PMID 35708773)
- [Glyburide affects bile acid and bile salt transport] which results in increased uptake of Deoxycholic Acid, in Liver (PMID 35708773)
- [Glyburide affects bile acid and bile salt transport] which results in increased uptake of hyodeoxycholic acid, in Liver (PMID 35708773)
- [Glyburide affects bile acid and bile salt transport] which results in increased uptake of Taurodeoxycholic Acid, in Liver (PMID 35708773)
- ABCC8 protein affects the reaction [Glyburide inhibits the reaction [[acyl-ghrelin affects cellular calcium ion homeostasis] which results in increased abundance of Calcium]], in Hypothalamus, Neurons, Intracellular Space (PMID 28877214)
- Glyburide affects cellular calcium ion homeostasis, in Microglia, Cell Line, Transformed (PMID 27246103)
- [Glyburide affects cellular calcium ion homeostasis] which results in decreased abundance of Calcium, in Microglia, Cell Line, Transformed, Intracellular Space (PMID 27246103)
- Glyburide inhibits the reaction [[acyl-ghrelin affects cellular calcium ion homeostasis] which results in increased abundance of Calcium], in Hypothalamus, Neurons, Intracellular Space (PMID 28877214)
- Glyburide promotes the reaction [[Lipopolysaccharides affects cellular calcium ion homeostasis] which results in increased abundance of Calcium], in Microglia, Cell Line, Transformed, Intracellular Space (PMID 27246103)
- Glyburide inhibits the reaction [Nanotubes, Carbon results in decreased cellular metabolic process], in Islets of Langerhans (PMID 29658312)
- Glyburide inhibits the reaction [mangiferin inhibits the reaction [Capsaicin results in increased detection of chemical stimulus involved in sensory perception of pain]] (PMID 23747933)
- Glyburide inhibits the reaction [citronellal inhibits the reaction [Dinoprostone results in increased detection of mechanical stimulus involved in sensory perception of pain]], in Foot (PMID 23795810)
- Glyburide inhibits the reaction [Ovalbumin results in increased IgE immunoglobulin complex, circulating], in Serum (PMID 29545090)
- Glyburide inhibits the reaction [Ozone results in increased inflammatory response], in Lung (PMID 32167222)
- benzyloxycarbonyltyrosyl-valyl-alanyl-aspartic acid fluoromethyl ketone promotes the reaction [Glyburide inhibits the reaction [Ovalbumin results in increased leukocyte migration involved in inflammatory response]], in Lung (PMID 29545090)
- Glyburide inhibits the reaction [Ovalbumin results in increased leukocyte migration involved in inflammatory response], in Lung (PMID 29545090)
- Glyburide inhibits the reaction [Ovalbumin results in increased leukocyte migration involved in inflammatory response], in Lung, Eosinophils (PMID 29545090)
- Glyburide inhibits the reaction [Ovalbumin results in increased leukocyte migration involved in inflammatory response], in Lung, Neutrophils (PMID 29545090)
- Glyburide promotes the reaction [benzyloxycarbonyltyrosyl-valyl-alanyl-aspartic acid fluoromethyl ketone inhibits the reaction [Ovalbumin results in increased leukocyte migration involved in inflammatory response]], in Lung (PMID 29545090)
- Glyburide inhibits the reaction [[[Maneb co-treated with Paraquat] affects lipid catabolic process] which results in increased abundance of 4-hydroxy-2-nonenal], in Mesencephalon (PMID 34052309)
- Glyburide inhibits the reaction [[[Paraquat co-treated with Maneb] affects lipid catabolic process] which results in increased abundance of 4-hydroxy-2-nonenal], in Brain Stem (PMID 32375810)
- Glyburide inhibits the reaction [[Maneb co-treated with Paraquat] results in increased microglial cell activation], in Substantia Nigra, Microglia (PMID 34052309)
- Glyburide inhibits the reaction [[Paraquat co-treated with Maneb] results in increased microglial cell activation], in Locus Coeruleus (PMID 32375810)
- Glyburide promotes the reaction [Ovalbumin results in increased mucus secretion], in Lung (PMID 29545090)
- Glyburide results in increased negative regulation of bile acid biosynthetic process, in Liver (PMID 35708773)
- Glyburide inhibits the reaction [[Paraquat co-treated with Maneb] affects neuron cellular homeostasis], in Locus Coeruleus (PMID 32375810)
- Glyburide inhibits the reaction [[Maneb co-treated with Paraquat] results in increased neuron death], in Substantia Nigra, Dopaminergic Neurons (PMID 34052309)
- Glyburide inhibits the reaction [[Maneb co-treated with Paraquat] results in increased neuron death], in Corpus Striatum, Dopaminergic Neurons (PMID 34052309)
- Glyburide inhibits the reaction [[Lipopolysaccharides affects reactive nitrogen species metabolic process] which results in increased abundance of Nitrites], in Microglia, Cell Line, Transformed (PMID 27246103)
- Glyburide inhibits the reaction [[[Maneb co-treated with Paraquat] affects reactive oxygen species metabolic process] which results in increased abundance of Reactive Oxygen Species], in Mesencephalon (PMID 34052309)
- Glyburide inhibits the reaction [[[Paraquat co-treated with Maneb] affects reactive oxygen species metabolic process] which results in increased abundance of Reactive Oxygen Species], in Brain Stem (PMID 32375810)
- BMS 191095 inhibits the reaction [Glyburide affects regulation of membrane potential], in Heart (PMID 14596790)
- Diazoxide inhibits the reaction [Glyburide affects regulation of membrane potential], in Heart (PMID 14596790)
- Glyburide affects regulation of membrane potential, in Heart (PMID 14596790)
- Glyburide inhibits the reaction [Caffeine results in decreased regulation of membrane potential], in Oviducts, Muscle, Smooth (PMID 21615388)
- Glyburide inhibits the reaction [[Ovalbumin results in decreased regulatory T cell differentiation] which results in decreased expression of FOXP3 protein], in Lung (PMID 29545090)
- Glyburide inhibits the reaction [12-acetoxyhawtriwaic acid lactone inhibits the reaction [TAC1 protein results in increased sensory perception of pain]], in Hindlimb (PMID 16636964)
- Glyburide inhibits the reaction [[Ovalbumin results in increased T-helper 17 cell differentiation] which results in increased expression of IL17A protein], in Lung (PMID 29545090)
- benzyloxycarbonyltyrosyl-valyl-alanyl-aspartic acid fluoromethyl ketone promotes the reaction [Glyburide inhibits the reaction [[Ovalbumin results in decreased T-helper 1 cell differentiation] which results in decreased expression of IFNG protein]], in Lung (PMID 29545090)
- Glyburide inhibits the reaction [[Ovalbumin results in decreased T-helper 1 cell differentiation] which results in decreased expression of IFNG protein], in Lung (PMID 29545090)
- Glyburide promotes the reaction [benzyloxycarbonyltyrosyl-valyl-alanyl-aspartic acid fluoromethyl ketone inhibits the reaction [[Ovalbumin results in decreased T-helper 1 cell differentiation] which results in decreased expression of IFNG protein]], in Lung (PMID 29545090)
- Glyburide inhibits the reaction [[Ovalbumin results in increased T-helper 2 cell differentiation] which results in increased expression of IL4 protein], in Lung (PMID 29545090)
- Glyburide inhibits the reaction [[Maneb co-treated with Paraquat] affects walking behavior], in Hindlimb (PMID 34052309)
